MNXR114906: quinate/shikimate dehydrogenase (quinone)

Reaction: a quinone + L-quinate = a quinol + 3-dehydroquinate
Mass and charge balanced.
EC numbers: 1.1.5.8 (quinate/shikimate dehydrogenase (quinone))

The same reaction in each source database:
- MetaCyc 1.1.99.25-RXN: L-quinate + a quinone => 3-dehydroquinate + a quinol
